hsa-miR-4295
Organism: Homo sapiens
Identifier: MIMAT0016844

Regulation collected from pathway and interaction resources:
1. MYCN (N-myc proto-oncogene protein) induces transcription of hsa-miR-4295 [TransmiR; PMID 26756701]